phorbol 12-phenylacetate 13-acetate 20-homovanillate
Rattus norvegicus, Comparative Toxicogenomics Database, MeSH C100823

Interactions in context:
- phorbol 12-phenylacetate 13-acetate 20-homovanillate promotes the reaction [TRPV1 protein binds to TRPV1 protein] (PMID 11358970)
